# SIGLEC1
Organism: Homo sapiens
Protein name: Sialoadhesin

Receptors in cell-cell communication lists:
- SPN (Leukosialin): listed by Baccin 2019 (via LIANA), CellChatDB (via LIANA), CellChatDB v2, ConnectomeDB2025, ICELLNET v2, NicheNet v2, connectomeDB2020; SN signalling; cell-cell contact; KEGG: hsa04514; plasma membrane ligand; inferred from the human pair; PMID 11238599, 35922511
- PTPRC (Receptor-type tyrosine-protein phosphatase C): listed by Cellinker (via LIANA), NicheNet v2
- CD47 (Leukocyte surface antigen CD47): listed by NicheNet v2